MNXR206387: reaction in the MetaNetX namespace

Reaction: (9Z)-hexadecenoate + H(+) + 2-(9Z-hexadecenoyl)-sn-glycero-3-phosphate = 1,2-di-(9Z-hexadecenoyl)-sn-glycero-3-phosphate + H2O
Mass and charge balanced.
Compounds:
- (9Z)-hexadecenoate (MNXM1107900; chebi:32372), C16H29O2, charge -1, SMILES CCCCCC/C=C\CCCCCCCC(=O)[O-]
- H(+) (MNXM1; mnx:PROTON), H, charge 1, SMILES [H+]
- 2-(9Z-hexadecenoyl)-sn-glycero-3-phosphate (MNXM473825; slm:000043261), C19H35O7P, charge -2, SMILES CCCCCC/C=C\CCCCCCCC(=O)O[C@H](CO)COP(=O)([O-])[O-]
- 1,2-di-(9Z-hexadecenoyl)-sn-glycero-3-phosphate (MNXM66504; chebi:74695), C35H63O8P, charge -2, SMILES CCCCCC/C=C\CCCCCCCC(=O)OC[C@H](COP(=O)([O-])[O-])OC(=O)CCCCCCC/C=C\CCCCCC
- H2O (WATER; mnx:WATER), H2O, charge 0, SMILES [H]O[H]

The same reaction in each source database:
- VMH PLIPA1A161: Water + 1,2-dihexadec-9-enoyl-sn-glycerol 3-phosphate => Hexadecenoate (n-C16:1) + 2-hexadec-9-enoyl-sn-glycerol 3-phosphate
